Organism: Homo sapiens
Source: UniProt keyword, keyword

Members (4):
CARTPT, PDYN, PNOC, TAC1

Category: Neurotransmitter